MNXR196583: 1-guanidino-1-deoxy-scyllo-inositol dehydrogenase

Reaction: 1D-1-guanidino-1-deoxy-3-dehydro-scyllo-inositol + a reduced two electron carrier = 1-guanidino-1-deoxy-scyllo-inositol + Acceptor
Not balanced or not checked.
Compounds:
- 1D-1-guanidino-1-deoxy-3-dehydro-scyllo-inositol (MNXM1371278; chebi:58291), C7H14N3O5, charge 1, SMILES NC(=[NH2+])N[C@H]1[C@H](O)[C@@H](O)[C@H](O)C(=O)[C@@H]1O
- a reduced two electron carrier (MNXM36; metacycM:Donor-H2), H4*, charge 0, SMILES [H][*]([H])([H])[H]
- 1-guanidino-1-deoxy-scyllo-inositol (MNXM3422; chebi:58016), C7H16N3O5, charge 1, SMILES NC(=[NH2+])N[C@H]1[C@H](O)[C@@H](O)[C@H](O)[C@@H](O)[C@@H]1O
- Acceptor (MNXM8975; keggC:C00028)

The same reaction in each source database:
- ModelSEED rxn43688 (1-guanidino-1-deoxy-scyllo-inositol dehydrogenase): 1-Guanidino-1-deoxy-scyllo-inositol + Acceptor = 1D-1-Guanidino-1-deoxy-3-dehydro-scyllo-inositol + Donor-H2
